microRNA: mmu-miR-199a-3p
Species: Mus musculus
Database: miRTarBase
Content: experimentally tested microRNA to target interactions; genes are those of the organism named

Repressed targets with strong evidence (5):
- Dnm2 (dynamin 2): Luciferase reporter assay, Western blotting, Immunofluorescence, qRT-PCR; PMID 32354746
- Smad1 (SMAD family member 1): Luciferase reporter assay, Western blot (site ACCUCUGUGACCAACUAUUG, AACUGUAUGCUGGCUGUAUUACUGU); PMID 19251704
- mt-Co2 (cytochrome c oxidase II, mitochondrial): Immunohistochemistry, Luciferase reporter assay, Western blot (site CAGCUGAGGUACUGUAUAUUACUGA); PMID 17848513
- Runx1 (runt related transcription factor 1): Luciferase reporter assay, Western blot; PMID 19114653
- Map3k4 (mitogen-activated protein kinase kinase kinase 4): Luciferase reporter assay (site AGAAUCCCGUGGUCACUACUGU); PMID 37313461

Weak evidence from HITS-CLIP, PMID 21258322 (8):
- Ccdc157 (coiled-coil domain containing 157)
- Dph6 (diphthamine biosynthesis 6)
- Lars2 (leucyl-tRNA synthetase, mitochondrial)
- Lzts3 (leucine zipper, putative tumor suppressor family member 3)
- Neu3 (neuraminidase 3)
- Qki (quaking, KH domain containing RNA binding)
- Slc1a2 (solute carrier family 1 (glial high affinity glutamate transporter), member 2)
- Tecpr2 (tectonin beta-propeller repeat containing 2)

Weak evidence from HITS-CLIP, PMID 23142080 (3):
- Dhfr (dihydrofolate reductase)
- Hectd3 (HECT domain E3 ubiquitin protein ligase 3)
- Cd151 (CD151 antigen)

Weak evidence from HITS-CLIP, PMID 25083871 (2):
- Gng12 (guanine nucleotide binding protein (G protein), gamma 12)
- Ap1g1 (adaptor protein complex AP-1, gamma 1 subunit)
